# L-Pyrrolysyl-tRNA(Pyl)
KEGG compound C17027

[Properties]
- Formula: C22H36N3O12PR2(C5H8O6PR)n

[Reactions]
- ATP + L-Pyrrolysine + tRNA(Pyl) <=> AMP + Diphosphate + L-Pyrrolysyl-tRNA(Pyl) (R08578, EC 6.1.1.26)

[Pathways]
- Aminoacyl-tRNA biosynthesis (map00970)

[Cross-references]
- PubChem: 96023507
- ChEBI: 80870
